Equation: 4-(hydroxyamino)quinoline N-oxide + 2 NADP(+) + H2O = 4-nitroquinoline N-oxide + 2 NADPH + 2 H(+)
Left side:
- 4-(hydroxyamino)quinoline N-oxide: CHEBI:28469; formula C9H8N2O2, charge 0; SMILES [O-][n+]1ccc(NO)c2ccccc21
- H2O [water]: CHEBI:15377; formula H2O, charge 0; SMILES O
- 2 x NADP(+) [NADP(3−)]: CHEBI:58349; formula C21H25N7O17P3, charge -3; SMILES NC(=O)c1ccc[n+]([C@@H]2O[C@H](COP(=O)([O-])OP(=O)([O-])OC[C@H]3O[C@@H](n4cnc5c(N)ncnc54)[C@H](OP(=O)([O-])[O-])[C@@H]3O)[C@@H](O)[C@H]2O)c1
Right side:
- 4-nitroquinoline N-oxide: CHEBI:16907; formula C9H6N2O3, charge 0; SMILES O=[N+]([O-])c1cc[n+]([O-])c2ccccc12
- 2 x NADPH [NADPH(4−)]: CHEBI:57783; formula C21H26N7O17P3, charge -4; SMILES NC(=O)C1=CN([C@@H]2O[C@H](COP(=O)([O-])OP(=O)([O-])OC[C@H]3O[C@@H](n4cnc5c(N)ncnc54)[C@H](OP(=O)([O-])[O-])[C@@H]3O)[C@@H](O)[C@H]2O)C=CC1
- 2 x H(+) [hydron]: CHEBI:15378; formula H, charge 1; SMILES [H+]
Reaction SMILES (left to right): [O-][N+]1=CC=C(NO)C2=C1C=CC=C2.NC(=O)C1=CC=C[N+]([C@@H]2O[C@H](COP(=O)([O-])OP(=O)([O-])OC[C@H]3O[C@@H](N4C=NC5=C4N=CN=C5N)[C@H](OP(=O)([O-])[O-])[C@@H]3O)[C@@H](O)[C@H]2O)=C1.NC(=O)C1=CC=C[N+]([C@@H]2O[C@H](COP(=O)([O-])OP(=O)([O-])OC[C@H]3O[C@@H](N4C=NC5=C4N=CN=C5N)[C@H](OP(=O)([O-])[O-])[C@@H]3O)[C@@H](O)[C@H]2O)=C1.[H]O[H]>>O=[N+]([O-])C1=CC=[N+]([O-])C2=C1C=CC=C2.NC(=O)C1=CN([C@@H]2O[C@H](COP(=O)([O-])OP(=O)([O-])OC[C@H]3O[C@@H](N4C=NC5=C4N=CN=C5N)[C@H](OP(=O)([O-])[O-])[C@@H]3O)[C@@H](O)[C@H]2O)C=CC1.NC(=O)C1=CN([C@@H]2O[C@H](COP(=O)([O-])OP(=O)([O-])OC[C@H]3O[C@@H](N4C=NC5=C4N=CN=C5N)[C@H](OP(=O)([O-])[O-])[C@@H]3O)[C@@H](O)[C@H]2O)C=CC1.[H+].[H+]
Status: approved, chemically balanced.

Literature: PMID:1370076

Enzyme classification: EC 1.7.1.9, nitroquinoline-N-oxide reductase
Gene Ontology function: GO:0050465 nitroquinoline-N-oxide reductase [NAD(P)H] activity
Cross-references: MetaCyc 1.7.1.9-RXN; KEGG R04229
Rhea entry RHEA:22476.
